leukotriene-A4 hydrolase
Rhea reaction RHEA:22324

Enzyme classification: EC 3.3.2.6, leukotriene-A4 hydrolase
Equation: leukotriene A4 + H2O = leukotriene B4
Left side:
- leukotriene A4 [leukotriene A4(1−)]: CHEBI:57463; formula C20H29O3, charge -1; SMILES CCCCC/C=C\C/C=C\C=C\C=C\[C@@H]1O[C@H]1CCCC(=O)[O-]
- H2O [water]: CHEBI:15377; formula H2O, charge 0; SMILES O
Right side:
- leukotriene B4 [leukotriene B4(1−)]: CHEBI:57461; formula C20H31O4, charge -1; SMILES CCCCC/C=C\C[C@@H](O)/C=C/C=C/C=C\[C@@H](O)CCCC(=O)[O-]
Reaction SMILES (left to right): CCCCC/C=C\C/C=C\C=C\C=C\[C@@H]1O[C@H]1CCCC(=O)[O-].[H]O[H]>>CCCCC/C=C\C[C@@H](O)/C=C/C=C/C=C\[C@@H](O)CCCC(=O)[O-]
Status: approved, chemically balanced.
Gene Ontology function: GO:0004463 leukotriene-A4 hydrolase activity
Cross-references: MetaCyc LEUKOTRIENE-A4-HYDROLASE-RXN; M-CSA M0166; Reactome R-HSA-266072.3; KEGG R03415

Enzymes curated in Swiss-Prot (8 proteins, 8 organisms):
- Homo sapiens (Human): LTA4H, Leukotriene A-4 hydrolase (P09960; physiological direction left-to-right; experimental; PMID:11675384, PMID:11917124, PMID:12207002, PMID:15078870, PMID:18804029, PMID:1897988, PMID:24591641, PMID:6490615, PMID:7667299, PMID:9395533)
- Mus musculus (Mouse): Lta4h, Leukotriene A-4 hydrolase (P24527; physiological direction left-to-right; experimental; PMID:1881903, PMID:9287304)
- Rattus norvegicus (Rat): Lta4h, Leukotriene A-4 hydrolase (P30349; physiological direction left-to-right; experimental; PMID:1544505)
- Xenopus laevis (African clawed frog): lta4h.L, Leukotriene A-4 hydrolase (Q6IP81; physiological direction left-to-right; experimental; PMID:24333438)
- Bos taurus (Bovine): LTA4H, Leukotriene A-4 hydrolase (Q3SZH7; physiological direction left-to-right; by similarity)
- Botrytis cinerea (strain B05.10) (Noble rot fungus) (Botryotinia fuckeliana): BC1G_09514, Leukotriene A-4 hydrolase homolog (A6SAG8)
- Cavia porcellus (Guinea pig): LTA4H, Leukotriene A-4 hydrolase (P19602; physiological direction left-to-right; by similarity)
- Chinchilla lanigera (Long-tailed chinchilla) (Chinchilla villidera): LTA4H, Leukotriene A-4 hydrolase (Q6S9C8)

Literature: PMID:35328561, PMID:15078870, PMID:1897988, PMID:23504711, PMID:2995393
